Pathway figure: Wnt Signaling Pathways, Inflammation, and Tissue Repair in Mice and Humans
Paper: Canonical and Non-Canonical Wnt Signaling in Immune Cells. Wook-Jin Chae, et al. Trends Immunol. ;39(10):830-847. PMC7367500, F3
Text mining of the figure suggests these Homo sapiens genes: WNT1, WNT5A, WNT6, WNT7A, WNT8A, WNT8B, WNT10B, WNT2B, WNT16, WNT2, WNT3, WNT7B, WNT11, WNT9A, WNT9B, WNT4, WNT10A, WNT5B, WNT3A, DKK1

Caption: A plethora of challenges (e.g., viruses, helminths, fungus, bacteria, allergens, carcinogens, and inherited genetic mutations) cause injuries in various organs and tissues in the body. Upon injury, the host initiates tissue/organ repair by activating Wnt signaling pathways. The canonical Wnt pathway is a central axis of the Wnt immunology. However, recent studies reveal that non-canonical Wnt pathways and non-Wnt pathways that are induced by Wnt ligands are important for type 1 and type 2 core immune responses in tissue injury/repair processes. If tissue repair and immune responses are well coordinated, the host will achieve tissue/organ homeostasis. When these two processes are dysregulated, the host develops multiple chronic inflammatory diseases such as chronic infections, cancer, autoimmune diseases, pulmonary diseases (asthma), and organ fibrosis. Thus, new roles of Wnt ligands and signal transduction pathways are important targets of immunotherapy in many immunological diseases.
